A scenario is the conversion of a defined substrate into a defined product. Each reaction list is pooled over the scenarios named above it and their alternative paths, so a single conversion may use only some of its reactions.

Scenarios: Deoxyadenosine to Glyceraldehyde3P; Deoxyguanosine to Glyceraldehyde3P; Deoxyribose to Glyceraldehyde3P; Deoxyribose1P to Glyceraldehyde3P; Deoxyuridine to Glyceraldehyde3P; Thymidine to Glyceraldehyde3P
  Ribose 1-phosphate <=> ribose-5-phosphate (EC 5.4.2.2, 5.4.2.7)
  Phosphate + Thymidine <=> Thymine + deoxyribose-1-phosphate (EC 2.4.2.2, 2.4.2.4)
  deoxyribose-1-phosphate <=> deoxyribose-5-phosphate (EC 5.4.2.7)
  deoxyribose-5-phosphate <=> Acetaldehyde + Glyceraldehyde3-phosphate (EC 4.1.2.4)
  Phosphate + Deoxyguanosine <=> Guanine + deoxyribose-1-phosphate (EC 2.4.2.1, 2.4.2.4)
  Phosphate + Deoxyuridine <=> Uracil + deoxyribose-1-phosphate (EC 2.4.2.1, 2.4.2.23, 2.4.2.3)
  Phosphate + Deoxyadenosine <=> Adenine + deoxyribose-1-phosphate (EC 2.4.2.1)
  ADP + H+ + deoxyribose-5-phosphate <=> ATP + Thyminose (EC 2.7.1.15)

The SEED subsystem above is Deoxyribose and Deoxynucleoside Catabolism.